EC 1.14.13.129: beta-carotene 3-hydroxylase (BRENDA)
Synonyms: AtB1, AtB2, BCH, BCH1, BCH2, beta-carotene (beta,beta-carotene) 3-hydrocylase, beta-carotene 3,3'-hydroxylases, beta-carotene 3-hydroxylase, beta-carotene hydroxylase, beta-carotene hydroxylase 2, beta-carotene oxygenase, beta-hydroxylase, beta-hydroxylase (b1,b2), beta-hydroxylases 1, beta-hydroxylases 2, beta-ring 3(3')-hydroxylase, betaOHase, Bhy, carotene beta hydroxylase 2, carotene ring hydroxylase, carotenoid (beta-ionone ring) 3,3'-hydroxylase, carotenoid 3,(3')-beta-ionone ring hydroxylase, carotenoid 3,3'-hydroxylase, carotenoid beta-ring hydroxylase, carotenoid hydroxylase, carotenoid hydroxylase 2, Chx, CHX1, CHX2, CHY-beta, CHY1, CHY1/2, CHY2, Chyb, CrtH1, CrtR-B, CrtR-b2, crtS, CrtZ, CYP175A1, CYP97A, CYP97a3, CYP97A4, CYP97C1, DSM2, HYD, L-carotene hydroxylase, LUT1, LUT5